Organism: Streptomyces coelicolor (strain ATCC BAA-471 / A3(2) / M145)

Member: Galactokinase, gene galK (SCO3136), UniProt Q9K3S8, EC 2.7.1.6
  alpha-D-galactose + ATP = alpha-D-galactose 1-phosphate + ADP + H(+) [RHEA:13553]
  Location: Cytoplasm
  Function: Catalyzes the transfer of the gamma-phosphate of ATP to D-galactose to form alpha-D-galactose-1-phosphate (Gal-1-P).
  Evidence for the pathway: by sequence model

Pathway: galactose metabolism (carbohydrate metabolism) in Streptomyces coelicolor (strain ATCC BAA-471 / A3(2) / M145).
